Relations of Homo sapiens ACSL5 in Recon X, through Pathway Commons
The pairs below are inferred automatically from reactions and complexes. Any citations are for those, not for the pair itself.

ACSL5 catalyses a step that follows the step catalysed by AACS [PMID 1531127, 12623130]; AANAT [PMID 1531127, 8661026, 10548543, 17379924, 17681178]; ACAA1 [PMID 7649996, 7775433, 7923814, 8584017, 9568246, 9784915 and 11 more]; ACAA2 [PMID 7649996, 7775433, 7923814, 8584017, 9469587, 9568246 and 11 more]; ACADL [PMID 1047780, 8973539, 9784915, 10407780, 10479480, 10675551 and 3 more]; ACADM [PMID 1047780, 8973539, 9784915, 10479480, 11135616]; ACADSB [PMID 1047780, 8973539, 9784915, 10479480, 11135616]; ACAT1 [PMID 676035, 8584017, 9784915, 10479480, 10675551, 11707336]; ACAT2 [PMID 1531127, 7911016, 8584017, 9380443, 9784915, 10479480 and 8 more]; ACOT12 [PMID 1531127, 6109001, 10548543, 11696000, 15638818, 16423998 and 14 more]; ACOT2 [PMID 9153233, 9784915, 10092594, 10479480, 10578051, 10675551 and 10 more]; ACOT4 [PMID 9153233, 9784915, 10092594, 10479480, 10578051, 10675551 and 12 more]; ACOT6 [PMID 1531127, 9153233, 10092594, 10578051, 10817395, 10944470 and 5 more]; ACOT7 [PMID 9153233, 9784915, 10092594, 10479480, 10548543, 10578051 and 23 more]; ACOT8 [PMID 1121274, 3746130, 6378901, 9153233, 9784915, 10092594 and 16 more]; ACOX1 [PMID 1047780, 8973539, 9784915, 10407780, 10479480, 10675551 and 3 more]; ACOX3 [PMID 1047780, 8973539, 9784915, 10407780, 10479480, 10675551 and 3 more]; ACP2 [PMID 1531127, 3741411, 6884990, 10884298, 12239217, 12543708 and 1 more]; ACP3 [PMID 1531127, 3741411, 6884990, 10884298, 12239217, 12543708 and 1 more]; ACP5 [PMID 1531127, 3741411, 6884990, 10884298, 12239217, 12543708 and 1 more]; ACP6 [PMID 1531127, 3741411, 6884990, 10884298, 12239217, 12543708 and 1 more]; ACSL1 [PMID 1531127, 9784915, 10479480, 10675551, 11060359, 11356164 and 3 more]; ACSL3 [PMID 1531127, 9784915, 10479480, 10675551, 11060359, 11356164 and 3 more]; ACSL4 [PMID 1531127, 9784915, 10479480, 10675551, 11060359, 11356164 and 3 more]; ACSM1 [PMID 3297476, 9784915, 10479480, 10675551, 11470804, 11707336].
ACSL5 catalyses a step that follows the step catalysed by ACSS1 [PMID 4326157, 9784915, 10479480, 10675551, 11150295, 11707336]; ADH1A [PMID 9784915, 10479480, 10675551, 11707336]; ADH1B [PMID 9784915, 10479480, 10675551, 11707336]; ADH1C [PMID 9784915, 10479480, 10675551, 11707336]; ADH4 [PMID 9784915, 10479480, 10675551, 11707336]; ADH5 [PMID 9784915, 10479480, 10675551, 11707336]; ADH6 [PMID 9784915, 10479480, 10675551, 11707336]; ADH7 [PMID 9784915, 10479480, 10675551, 11707336]; AGPAT1 [PMID 1531127, 9212163, 9461603, 10548543, 15367102, 16495223 and 9 more]; AGPAT2 [PMID 1531127, 9212163, 9461603, 10548543, 15367102, 16495223 and 9 more]; AGPAT4 [PMID 1531127, 9212163, 9461603, 10548543, 15367102, 16495223 and 9 more]; AGPAT5 [PMID 1531127, 9212163, 9461603, 10548543, 15367102, 16495223 and 10 more]; AK2 [PMID 195572, 8843353, 9434148, 9784915, 10479480, 10675551 and 2 more]; AK3 [PMID 9784915, 10479480, 10675551, 11485571, 11707336]; ALAS1 [PMID 2263504, 9784915, 10479480, 10675551, 11707336]; ALAS2 [PMID 2263504, 9784915, 10479480, 10675551, 11707336]; ALDH1A3 [PMID 1531127, 6884990, 12810727]; ALDH1B1 [PMID 9784915, 9799565, 9862787, 11368003]; ALDH2 [PMID 9784915, 9799565, 9862787, 11368003]; ALDH3A1 [PMID 1531127, 6884990, 9784915, 9799565, 9862787, 11368003 and 1 more]; ALDH3A2 [PMID 8528251, 9133646, 9784915, 9799565, 9829906, 9862787 and 8 more]; ALDH3B1 [PMID 1531127, 6884990, 10548543, 12810727, 17379924, 17382292 and 3 more]; ALDH3B2 [PMID 1531127, 6884990, 12810727]; ALDH7A1 [PMID 9784915, 9799565, 9862787, 11368003]; ALDOB [PMID 1735445, 1988962, 2355017, 6361812, 7892212, 9784915 and 5 more].
ACSL5 catalyses a step that follows the step catalysed by ALDOC [PMID 1735445, 1988962, 2355017, 6361812, 7892212, 9784915 and 5 more]; ALPG [PMID 1531127, 3741411, 6884990, 10884298, 12239217, 12543708 and 1 more]; ALPI [PMID 1531127, 3741411, 6884990, 10884298, 12239217, 12543708 and 1 more]; ALPL [PMID 1531127, 3741411, 6884990, 10884298, 12239217, 12543708 and 1 more]; ALPP [PMID 1531127, 3741411, 6884990, 10884298, 12239217, 12543708 and 1 more]; AMACR [PMID 11060344, 11060359, 11356164]; AOX1 [PMID 131802, 1810251, 7061426, 7150652, 8717435, 16906315]; BAAT [PMID 1531127, 2037576, 8034703, 9153233, 9784915, 10092594 and 20 more]; BCKDHB [PMID 2699399, 9665099, 9784915, 10479480, 10675551, 11707336]; CFAP410 [PMID 1735445, 1988962, 2355017, 6361812, 7892212, 9784915 and 2 more]; CHAT [PMID 1339386, 1531127, 10548543, 10861222, 17379924, 17681178]; COASY [PMID 1531127, 10548543, 11923312, 11994049, 14514684, 17379924 and 1 more]; CPT1A [PMID 44, 1531127, 1988962, 3955080, 7551818, 7977144 and 41 more]; CPT1B [PMID 44, 1531127, 1988962, 3955080, 7551818, 7977144 and 41 more]; CPT1C [PMID 44, 1531127, 1988962, 3955080, 7551818, 7977144 and 31 more]; CPT2 [PMID 44, 1531127, 1988962, 3955080, 7551818, 7977144 and 35 more]; CRAT [PMID 3759988, 7654220, 7829107, 9784915, 10479480, 10675551 and 6 more]; CROT [PMID 2005, 7829107, 9784915, 10479480, 10675551, 11060359 and 5 more]; CS [PMID 9784915, 9933076, 10479480, 10675551, 11707336, 16006620]; CYP1A2 [PMID 9694844, 9784915]; CYP1B1 [PMID 9694844, 9784915]; CYP2A13 [PMID 9694844, 9784915]; CYP2A6 [PMID 9694844, 9784915]; CYP2B6 [PMID 9694844, 9784915]; CYP2C18 [PMID 9694844, 9784915].
ACSL5 catalyses a step that follows the step catalysed by CYP2C9 [PMID 9694844, 9784915]; CYP2D6 [PMID 9694844, 9784915]; CYP2E1 [PMID 9694844, 9784915]; CYP2F1 [PMID 9694844, 9784915]; CYP2J2 [PMID 9694844, 9784915]; CYP2S1 [PMID 9694844, 9784915]; CYP3A4 [PMID 9694844, 9784915]; CYP3A43 [PMID 9694844, 9784915]; CYP3A7 [PMID 9694844, 9784915]; CYP4B1 [PMID 9694844, 9784915]; CYP4F11 [PMID 9694844, 9784915]; CYP4F12 [PMID 9694844, 9784915]; CYP4F8 [PMID 9694844, 9784915]; CYP4X1 [PMID 9694844, 9784915]; CYP4Z1 [PMID 9694844, 9784915]; DGAT1 [PMID 1531127, 9756920, 10548543, 11481335, 11672446, 14521909 and 3 more]; DGAT2 [PMID 1531127, 9756920, 10548543, 11481335, 11672446, 14521909 and 3 more]; DHRS4 [PMID 8244977, 8847485, 9784915, 9862787]; ECHS1 [PMID 8188708, 9784915, 10479480, 10675551, 11580916, 11707336]; ELOVL1 [PMID 9784915, 10479480, 10548543, 10970790, 12371743, 15060085 and 5 more]; ELOVL4 [PMID 1531127, 10548543, 11138005, 15189125, 16036915, 17379924 and 2 more]; ENPP1 [PMID 1121274, 1531127, 1679347, 3194209, 3741411, 6378901 and 10 more]; ENTPD1 [PMID 7592562, 9784915, 10479480, 10675551, 11707336, 11923312 and 3 more]; ENTPD3 [PMID 7592562, 9784915, 10479480, 10675551, 11707336, 11923312 and 3 more]; ENTPD8 [PMID 7592562, 9784915, 10479480, 10675551, 11707336, 11923312 and 3 more].
ACSL5 catalyses a step that follows the step catalysed by FASN [PMID 1531127, 2669958, 9759482, 9784915, 10479480, 10548543 and 11 more]; GANC [PMID 7018580, 7061426, 7150652, 8717435, 12370436, 16906315]; GBA1 [PMID 7061426, 7150652, 8717435, 15982918, 16906315]; GCAT [PMID 2263504, 9784915, 10479480, 10675551, 10712613, 11707336]; GLYAT [PMID 657530, 3707752, 9784915, 10079066, 10479480, 10675551 and 3 more]; GMPS [PMID 4073493, 9784915, 10479480, 10675551, 11707336]; GNPAT [PMID 1531127, 8186247, 9459311, 9784915, 10479480, 10548543 and 7 more]; GNPNAT1 [PMID 1531127, 10548543, 17379924, 17681178, 18675810]; GPAT4 [PMID 1531127, 9212163, 9461603, 10548543, 15367102, 16495223 and 11 more]; GPD2 [PMID 1531127, 1924964, 2009071, 2884217, 7341659, 10843999]; HADHB [PMID 7649996, 7775433, 7923814, 8584017, 9469587, 9568246 and 11 more]; HIBCH [PMID 1531127, 8824301]; HLCS [PMID 9784915, 10479480, 10675551, 11707336]; HMGCR [PMID 1531127, 1967820, 2991281, 6833883, 9784915, 10479480 and 7 more]; HMGCS1 [PMID 1358203, 1531127, 7913309, 10548543, 17379924, 17681178]; HMGCS2 [PMID 1358203, 1531127, 7893153, 9784915, 10479480, 10675551 and 1 more]; IDH1 [PMID 1531127, 1735445, 1988962, 2355017, 6361812, 7892212 and 7 more]; IDH2 [PMID 1531127, 1735445, 1988962, 2355017, 6361812, 7892212 and 7 more]; ITPA [PMID 1735445, 1988962, 2355017, 6361812, 7892212, 9784915 and 5 more]; LEFTY1 [PMID 438652, 1531127, 6173037, 10749848, 10884298, 15026425]; MARK1 [PMID 1735445, 1988962, 2355017, 6361812, 7892212, 9784915 and 2 more]; MCAT [PMID 9784915, 10479480, 10675551, 11707336, 12882974]; MCCC1 [PMID 7059658, 9784915, 10479480, 10675551, 11707336]; MCCC2 [PMID 7059658, 9784915, 10479480, 10675551, 11707336]; MOGAT1 [PMID 1531127, 10548543, 12618427, 12824082, 14970677, 17379924 and 2 more].
ACSL5 catalyses a step that follows the step catalysed by MOGAT2 [PMID 1531127, 10548543, 12618427, 12824082, 14970677, 17379924 and 2 more]; MYO5B [PMID 8584017, 9784915, 10479480]; NAGS [PMID 7126172, 8898873, 9784915, 10479480, 10675551, 11707336 and 2 more]; NME1 [PMID 1735445, 1988962, 2355017, 6361812, 7061426, 7150652 and 6 more]; NME1-NME2 [PMID 1735445, 1988962, 2355017, 6361812, 7892212, 9784915 and 2 more]; NME2 [PMID 1735445, 1988962, 2355017, 6361812, 7061426, 7150652 and 6 more]; NME3 [PMID 1735445, 1988962, 2355017, 6361812, 7061426, 7150652 and 6 more]; NME4 [PMID 1735445, 1988962, 2355017, 6361812, 7892212, 9784915 and 2 more]; NME5 [PMID 1735445, 1988962, 2355017, 6361812, 7892212, 9784915 and 2 more]; NME6 [PMID 1735445, 1988962, 2355017, 6361812, 7061426, 7150652 and 6 more]; NME7 [PMID 1735445, 1988962, 2355017, 6361812, 7892212, 9784915 and 2 more]; NUDT12 [PMID 1531127, 3741411, 6884990, 10884298, 12239217, 12543708 and 1 more]; OLAH [PMID 1531127, 9159116]; OXSM [PMID 9759482, 9784915, 10479480, 10675551, 11060359, 11356164 and 3 more]; PANK1 [PMID 1121274, 1679347, 3194209, 6378901, 8241273, 9784915 and 3 more]; PANK2 [PMID 1121274, 1679347, 3194209, 6378901, 8241273, 9784915 and 3 more]; PANK3 [PMID 1121274, 1679347, 3194209, 6378901, 8241273, 9784915 and 3 more]; PANK4 [PMID 1121274, 1679347, 3194209, 6378901, 8241273, 9784915 and 3 more]; PFKL [PMID 1735445, 1988962, 2355017, 6361812, 7892212, 9784915 and 2 more]; PFKM [PMID 1735445, 1988962, 2355017, 6361812, 7892212, 9784915 and 2 more]; PFKP [PMID 1735445, 1988962, 2355017, 6361812, 7892212, 9784915 and 2 more]; PGGHG [PMID 7061426, 7150652, 8717435, 16906315]; PIGW [PMID 1531127, 10548543, 14517336, 17379924, 17681178]; PKLR [PMID 1735445, 1988962, 2355017, 6361812, 7892212, 9784915 and 2 more]; PKM [PMID 1735445, 1988962, 2355017, 6361812, 7892212, 9784915 and 2 more].
ACSL5 catalyses a step that follows the step catalysed by PPCDC [PMID 438652, 6173037, 9784915, 10479480, 10749848, 10884298 and 2 more]; PYCR1 [PMID 438652, 1531127, 6173037, 10749848, 10884298, 15026425]; PYCR2 [PMID 438652, 1531127, 6173037, 10749848, 10884298, 15026425]; PYCR3 [PMID 438652, 1531127, 6173037, 10749848, 10884298, 15026425]; PYGB [PMID 3346228, 7061426, 7150652, 8717435, 16906315]; PYGL [PMID 3346228, 7061426, 7150652, 8717435, 16906315]; PYGM [PMID 3346228, 7061426, 7150652, 8717435, 16906315]; SAT1 [PMID 1531127, 1985966, 8360194, 10548543, 12803540, 15784477 and 2 more]; SAT2 [PMID 1531127, 12803540]; SCD [PMID 8076640, 9620315, 9784915, 10479480, 10675551, 11707336]; SCD5 [PMID 8076640, 9620315, 9784915, 10479480, 10675551, 11707336]; SCP2 [PMID 9784915, 10479480, 10675551, 10706581, 11060359, 11356164 and 1 more]; SDS [PMID 34392, 6151837, 7696329, 9784915, 10479480, 10675551 and 4 more]; SLC25A16 [PMID 1531127, 9784915, 10479480, 10675551, 11707336, 14598172]; SLC27A2 [PMID 1531127, 9784915, 10198260, 10479480, 10675551, 11060359 and 4 more]; SLC27A3 [PMID 1531127, 9878842, 12856180, 15522816]; SLC27A4 [PMID 1531127, 9878842, 12856180, 15522816]; SLC27A5 [PMID 6639941, 9784915, 10479480, 15060085]; SLC2A1 [PMID 1701966, 2182619, 2656669, 3103217, 3170580, 3399500 and 28 more]; SLC2A10 [PMID 1701966, 2182619, 2656669, 3103217, 3170580, 3399500 and 27 more]; SLC2A11 [PMID 1701966, 2182619, 2656669, 3103217, 3170580, 3399500 and 27 more]; SLC2A12 [PMID 1701966, 2182619, 2656669, 3103217, 3170580, 3399500 and 27 more]; SLC2A14 [PMID 1701966, 2182619, 2656669, 3103217, 3170580, 3399500 and 27 more]; SLC2A2 [PMID 1701966, 2182619, 2656669, 3103217, 3170580, 3399500 and 27 more]; SLC2A3 [PMID 1701966, 2182619, 2656669, 3103217, 3170580, 3399500 and 27 more].
ACSL5 catalyses a step that follows the step catalysed by SLC2A4 [PMID 1701966, 2182619, 2656669, 3103217, 3170580, 3399500 and 27 more]; SLC2A6 [PMID 1701966, 2182619, 2656669, 3103217, 3170580, 3399500 and 27 more]; SLC2A7 [PMID 1701966, 2182619, 2656669, 3103217, 3170580, 3399500 and 27 more]; SLC2A8 [PMID 1701966, 2182619, 2656669, 3103217, 3170580, 3399500 and 27 more]; SLC2A9 [PMID 1701966, 2182619, 2656669, 3103217, 3170580, 3399500 and 27 more]; SLC33A1 [PMID 1531127]; SLC5A1 [PMID 2490366, 7061426, 7150652, 8063771, 8717435, 11024018 and 5 more]; SLC5A10 [PMID 1372904, 1415574, 7061426, 7150652, 7537337, 7789985 and 7 more]; SLC5A12 [PMID 1372904, 1415574, 7061426, 7150652, 7537337, 7789985 and 7 more]; SLC5A2 [PMID 1372904, 1415574, 7061426, 7150652, 7537337, 7789985 and 7 more]; SLC5A3 [PMID 1372904, 1415574, 7061426, 7150652, 7537337, 7789985 and 7 more]; SLC5A9 [PMID 1372904, 1415574, 7061426, 7150652, 7537337, 7789985 and 7 more]; SOAT1 [PMID 1531127, 8049197, 8407899, 9756920, 9784915, 10438503 and 9 more]; SOAT2 [PMID 1531127, 8049197, 8407899, 9756920, 10438503, 10548543 and 5 more]; SPR [PMID 1735445, 1988962, 2355017, 6361812, 7892212, 9784915 and 3 more]; SPTLC1 [PMID 1531127, 9363775, 10548543, 10722674, 17023427, 17331073 and 11 more]; SPTLC2 [PMID 1531127, 9363775, 10548543, 10722674, 17023427, 17331073 and 11 more]; SUCLA2 [PMID 9765291, 9784915, 10479480, 10675551, 11707336, 13783048]; SUCLG1 [PMID 9765291, 9784915, 10479480, 10675551, 11707336, 13783048]; SUCLG2 [PMID 9765291, 9784915, 10479480, 10675551, 11707336, 13783048]; TUBA8 [PMID 8188708, 9784915, 10479480, 10675551, 11580916, 11707336].
ACSL5 catalyses a step that precedes the step catalysed by AACS [PMID 1531127, 12623130]; ABCD1 [PMID 1531127, 17039367, 18854420]; ACAA1 [PMID 1679347, 3821403, 7487879, 7649996, 7775433, 7876265 and 31 more]; ACAA2 [PMID 7649996, 7775433, 7923814, 8584017, 9469587, 9568246 and 13 more]; ACADL [PMID 1047780, 8973539, 9784915, 10407780, 10479480, 10675551 and 3 more]; ACADM [PMID 1047780, 2565344, 3035565, 8973539, 9784915, 9819701 and 6 more]; ACADS [PMID 2565344, 3035565, 9784915, 10479480, 10675551, 11707336 and 2 more]; ACADSB [PMID 1047780, 8973539, 9784915, 10479480, 11135616]; ACADVL [PMID 9510849, 9784915, 10479480, 10675551, 11707336, 20195903 and 1 more]; ACAT1 [PMID 676035, 8584017, 9784915, 10479480, 10675551, 11707336]; ACAT2 [PMID 8584017, 9784915, 10479480]; ACOT2 [PMID 9153233, 9784915, 10092594, 10479480, 10578051, 10675551 and 8 more]; ACOT4 [PMID 9153233, 9784915, 10092594, 10479480, 10578051, 10675551 and 10 more]; ACOT7 [PMID 9153233, 9784915, 10092594, 10479480, 10578051, 10675551 and 8 more]; ACOT8 [PMID 1121274, 3746130, 6378901, 9153233, 9784915, 10092594 and 14 more]; ACOX1 [PMID 1047780, 3821403, 7649996, 7876265, 8973539, 9271077 and 23 more]; ACOX2 [PMID 7649996, 9271077, 9784915, 9862787, 11060359, 11356164 and 2 more]; ACOX3 [PMID 1047780, 1679347, 7487879, 7649996, 8188243, 8973539 and 16 more]; ACSL1 [PMID 1531127, 9784915, 10479480, 10675551, 11060359, 11356164 and 3 more]; ACSL3 [PMID 1531127, 9784915, 10479480, 10675551, 11060359, 11356164 and 3 more]; ACSL4 [PMID 1531127, 9784915, 10479480, 10675551, 11060359, 11356164 and 3 more]; ACSM1 [PMID 3297476, 9784915, 10479480, 10675551, 11470804, 11707336]; ACSS1 [PMID 4326157, 9784915, 10479480, 10675551, 11150295, 11707336]; ADH1A [PMID 9784915, 10479480, 10675551, 11707336]; ADH1B [PMID 9784915, 10479480, 10675551, 11707336].
ACSL5 catalyses a step that precedes the step catalysed by ADH1C [PMID 9784915, 10479480, 10675551, 11707336]; ADH4 [PMID 9784915, 10479480, 10675551, 11707336]; ADH5 [PMID 9784915, 10479480, 10675551, 11707336]; ADH6 [PMID 9784915, 10479480, 10675551, 11707336]; ADH7 [PMID 9784915, 10479480, 10675551, 11707336]; AK1 [PMID 1531127]; AK2 [PMID 195572, 5484814, 6182143, 8843353, 9434148, 9784915 and 7 more]; AK3 [PMID 9784915, 10479480, 10675551, 11485571, 11707336]; AK5 [PMID 1531127, 9434148]; AK7 [PMID 1531127]; ALDH1A3 [PMID 1531127, 11579996, 11946484]; ALDH1B1 [PMID 9784915, 9799565, 9862787, 11368003]; ALDH2 [PMID 9784915, 9799565, 9862787, 11368003]; ALDH3A1 [PMID 1531127, 9784915, 9799565, 9862787, 11368003, 11579996 and 1 more]; ALDH3A2 [PMID 9784915, 9799565, 9862787, 11368003]; ALDH3B1 [PMID 1531127, 11579996, 11946484]; ALDH3B2 [PMID 1531127, 11579996, 11946484]; ALDH6A1 [PMID 1527093, 6418146, 9784915, 10479480, 10675551, 10947204 and 1 more]; ALDH7A1 [PMID 9784915, 9799565, 9862787, 11368003]; ALDOB [PMID 1735445, 1988962, 2355017, 6361812, 7892212, 9784915 and 5 more]; ALDOC [PMID 1735445, 1988962, 2355017, 6361812, 7892212, 9784915 and 5 more]; AMACR [PMID 11060344, 11060359, 11356164]; AMPD1 [PMID 1400401, 1429593, 1531127, 2345176, 9857047, 10548543 and 2 more]; AMPD2 [PMID 1400401, 1429593, 1531127, 2345176, 9857047, 10548543 and 2 more]; AMPD3 [PMID 1400401, 1429593, 1531127, 2345176, 9857047, 10548543 and 2 more].
ACSL5 catalyses a step that precedes the step catalysed by AOX1 [PMID 131802, 1810251, 7061426, 7150652, 8717435, 16906315]; BAAT [PMID 1531127, 9153233, 9784915, 10092594, 10479480, 10578051 and 13 more]; BCKDHA [PMID 1429740, 2914958, 9784915, 10479480, 10675551, 11707336]; BCKDHB [PMID 1429740, 2699399, 2914958, 9665099, 9784915, 10479480 and 2 more]; CFAP410 [PMID 1735445, 1988962, 2355017, 6361812, 7892212, 9784915 and 1 more]; CPS1 [PMID 1550832, 9784915, 10479480, 10675551, 11707336]; CPT1A [PMID 1531127, 1988962, 9344464, 9691089, 10548543, 11356169 and 6 more]; CPT1B [PMID 1531127, 1988962, 9344464, 9691089, 10548543, 11356169 and 6 more]; CPT1C [PMID 1531127, 1988962]; CPT2 [PMID 1528846, 1531127, 1988962, 9784915, 10479480, 10675551 and 2 more]; CRAT [PMID 3759988, 7654220, 7829107, 9784915, 10479480, 10675551 and 5 more]; CROT [PMID 2005, 7829107, 9784915, 10479480, 10675551, 11060359 and 5 more]; CYP1A2 [PMID 9694844, 9784915]; CYP1B1 [PMID 9694844, 9784915]; CYP2A13 [PMID 9694844, 9784915]; CYP2A6 [PMID 9694844, 9784915]; CYP2B6 [PMID 9694844, 9784915]; CYP2C18 [PMID 9694844, 9784915]; CYP2C9 [PMID 9694844, 9784915]; CYP2D6 [PMID 9694844, 9784915]; CYP2E1 [PMID 9694844, 9784915]; CYP2F1 [PMID 9694844, 9784915]; CYP2J2 [PMID 9694844, 9784915]; CYP2S1 [PMID 9694844, 9784915]; CYP3A4 [PMID 9694844, 9784915].
ACSL5 catalyses a step that precedes the step catalysed by CYP3A43 [PMID 9694844, 9784915]; CYP3A7 [PMID 9694844, 9784915]; CYP4B1 [PMID 9694844, 9784915]; CYP4F11 [PMID 9694844, 9784915]; CYP4F12 [PMID 9694844, 9784915]; CYP4F2 [PMID 8244977, 9784915, 9862787]; CYP4F22 [PMID 8244977, 9784915, 9862787]; CYP4F3 [PMID 8244977, 9784915, 9862787]; CYP4F8 [PMID 9694844, 9784915]; CYP4X1 [PMID 9694844, 9784915]; CYP4Z1 [PMID 9694844, 9784915]; DBI [PMID 8001684, 11859412, 15060085, 16908521, 20511713]; DBT [PMID 1429740, 2914958, 9784915, 10479480, 10675551, 11707336]; DHRS4 [PMID 8244977, 8847485, 9784915, 9862787]; DLD [PMID 1429740, 1542694, 2914958, 9784915, 10479480, 10675551 and 3 more]; DLST [PMID 1542694, 9784915, 10479480, 10675551, 11707336]; ECHS1 [PMID 9784915, 10479480, 10675551, 11707336, 20195903, 20490924]; EHHADH [PMID 1679347, 7487879, 8188243, 9784915, 10479480, 10675551 and 6 more]; ELOVL1 [PMID 9784915, 10479480, 10970790]; ENPP1 [PMID 1121274, 1679347, 3194209, 6378901, 8241273, 9784915 and 3 more]; ENTPD1 [PMID 7592562, 9784915, 10479480, 10675551, 11707336]; ENTPD3 [PMID 7592562, 9784915, 10479480, 10675551, 11707336]; ENTPD8 [PMID 7592562, 9784915, 10479480, 10675551, 11707336]; FASN [PMID 1531127, 2669958, 9759482, 9784915, 10479480, 10675551 and 7 more]; G6PD [PMID 4382012, 7061426, 7150652, 8717435, 13575411, 16906315].
ACSL5 catalyses a step that precedes the step catalysed by GCAT [PMID 9784915, 10479480, 10675551, 10712613, 11707336]; GLYAT [PMID 657530, 3707752, 9784915, 10079066, 10479480, 10675551 and 3 more]; GMPS [PMID 4073493, 9784915, 10479480, 10675551, 11707336]; GPD2 [PMID 1531127, 1924964, 2009071, 2884217, 7341659, 10843999]; GPI [PMID 2241164, 7061426, 7150652, 8530082, 8717435, 16906315 and 1 more]; HADH [PMID 9784915, 10479480, 10675551, 11707336, 20195903, 20490924]; HADHB [PMID 7649996, 7775433, 7923814, 8584017, 9469587, 9568246 and 13 more]; HSD17B4 [PMID 1679347, 3821403, 7487879, 7876265, 8188243, 9784915 and 20 more]; IDH1 [PMID 1735445, 1988962, 2355017, 6361812, 7892212, 9784915 and 1 more]; IDH2 [PMID 1735445, 1988962, 2355017, 6361812, 7892212, 9784915 and 1 more]; ISYNA1 [PMID 7061426, 7150652, 8717435, 12941308, 16906315]; ITPA [PMID 1735445, 1988962, 2355017, 6361812, 7892212, 9784915 and 3 more]; LEFTY1 [PMID 438652, 1531127, 6173037, 10749848, 10884298, 15026425]; MARK1 [PMID 1735445, 1988962, 2355017, 6361812, 7892212, 9784915 and 1 more]; MCAT [PMID 9784915, 10479480, 10675551, 11707336, 12882974]; MCCC1 [PMID 7059658, 9784915, 10479480, 10675551, 11707336]; MCCC2 [PMID 7059658, 9784915, 10479480, 10675551, 11707336]; MYO5B [PMID 8584017, 9784915, 10479480]; NAGS [PMID 7126172, 8898873, 9784915, 10479480, 10675551, 11707336 and 2 more]; NME1 [PMID 1735445, 1988962, 2355017, 6361812, 7061426, 7150652 and 5 more]; NME1-NME2 [PMID 1735445, 1988962, 2355017, 6361812, 7892212, 9784915 and 1 more]; NME2 [PMID 1735445, 1988962, 2355017, 6361812, 7061426, 7150652 and 5 more]; NME3 [PMID 1735445, 1988962, 2355017, 6361812, 7061426, 7150652 and 5 more]; NME4 [PMID 1735445, 1988962, 2355017, 6361812, 7892212, 9784915 and 1 more]; NME5 [PMID 1735445, 1988962, 2355017, 6361812, 7892212, 9784915 and 1 more].
ACSL5 catalyses a step that precedes the step catalysed by NME6 [PMID 1735445, 1988962, 2355017, 6361812, 7061426, 7150652 and 5 more]; NME7 [PMID 1735445, 1988962, 2355017, 6361812, 7892212, 9784915 and 1 more]; NT5C2 [PMID 1531127, 11133996]; OGDH [PMID 1542694, 9784915, 10479480, 10675551, 11707336]; OXSM [PMID 1531127, 9759482, 9784915, 10479480, 10675551, 11060359 and 4 more]; PANK1 [PMID 1121274, 1679347, 3194209, 6378901, 8241273, 9784915 and 3 more]; PANK2 [PMID 1121274, 1679347, 3194209, 6378901, 8241273, 9784915 and 3 more]; PANK3 [PMID 1121274, 1679347, 3194209, 6378901, 8241273, 9784915 and 3 more]; PANK4 [PMID 1121274, 1679347, 3194209, 6378901, 8241273, 9784915 and 3 more]; PDHA1 [PMID 9784915, 10479480, 10675551, 11707336, 12372595, 16436377]; PDHA2 [PMID 9784915, 10479480, 10675551, 11707336, 12372595, 16436377]; PDHB [PMID 9784915, 10479480, 10675551, 11707336, 12372595, 16436377]; PDHX [PMID 1542694, 9784915, 10479480, 10675551, 11707336, 12372595 and 1 more]; PFKL [PMID 1735445, 1988962, 2355017, 6361812, 7892212, 9784915 and 1 more]; PFKM [PMID 1735445, 1988962, 2355017, 6361812, 7892212, 9784915 and 1 more]; PFKP [PMID 1735445, 1988962, 2355017, 6361812, 7892212, 9784915 and 1 more]; PGM1 [PMID 4829444, 7061426, 7150652, 8717435, 16906315]; PGM2 [PMID 4829444, 7061426, 7150652, 8717435, 16906315]; PIGW [PMID 1531127, 14517336]; PKLR [PMID 1735445, 1988962, 2355017, 6361812, 7892212, 9784915 and 1 more]; PKM [PMID 1735445, 1988962, 2355017, 6361812, 7892212, 9784915 and 1 more]; PPCDC [PMID 438652, 6173037, 9784915, 10479480, 10749848, 10884298 and 2 more]; PRPS1 [PMID 1531127]; PRPS2 [PMID 1531127]; PTGS1 [PMID 9784915, 10479480, 11034610].
ACSL5 catalyses a step that precedes the step catalysed by PTGS2 [PMID 9784915, 10479480, 11034610]; PYCR1 [PMID 438652, 1531127, 6173037, 10749848, 10884298, 15026425]; PYCR2 [PMID 438652, 1531127, 6173037, 10749848, 10884298, 15026425]; PYCR3 [PMID 438652, 1531127, 6173037, 10749848, 10884298, 15026425]; RRM1 [PMID 15907797, 17530838, 18286258]; RRM2 [PMID 15907797, 17530838, 18286258]; RRM2B [PMID 15907797, 17530838, 18286258]; SCD [PMID 1531127, 8076640, 9620315, 9784915, 10479480, 10675551 and 2 more]; SCD5 [PMID 8076640, 9620315, 9784915, 10479480, 10675551, 11707336]; SCP2 [PMID 1703300, 9784915, 10479480, 10675551, 10706581, 11060359 and 2 more]; SLC25A16 [PMID 9784915, 10479480, 10675551, 11707336, 14598172]; SLC27A2 [PMID 1531127, 9784915, 10198260, 10479480, 10675551, 11060359 and 4 more]; SLC27A5 [PMID 6639941, 9784915, 10479480, 15060085]; SPR [PMID 1735445, 1988962, 2355017, 6361812, 7892212, 9784915 and 3 more]; SPTLC1 [PMID 1531127]; SPTLC2 [PMID 1531127]; SUCLA2 [PMID 9765291, 9784915, 10479480, 10675551, 11707336, 13783048]; SUCLG1 [PMID 9765291, 9784915, 10479480, 10675551, 11707336, 13783048]; SUCLG2 [PMID 9765291, 9784915, 10479480, 10675551, 11707336, 13783048]; TUBA8 [PMID 3821403, 7876265, 9784915, 9827430, 10479480, 10675551 and 14 more].
ACSL5 controls consumption of 20-carboxyleukotriene E4 [PMID 9784915]; D-glucopyranose [PMID 7061426, 7150652, 8717435, 16906315]; ITP(3-) [PMID 7061426, 7150652, 8717435, 16906315]; adenosine 5'-monophosphate [PMID 9784915, 10479480, 10675551, 11060359, 11356164, 11707336]; alpha-linolenate [PMID 9784915, 10479480]; alpha-linolenoyl-CoA [PMID 9784915, 10479480]; coenzyme A(4-) [PMID 1531127, 9784915, 10479480, 10548543, 10675551, 11060359 and 5 more]; hexadecanoic acid [PMID 1531127, 10548543, 17379924, 17681178]; linoleate [PMID 9784915, 10479480, 10675551, 11707336]; octadecanoate; palmitoleate [PMID 9784915, 10479480]; palmitoleoyl-CoA(4-) [PMID 9784915, 10479480]; volemitol [PMID 15060085].
ACSL5 controls production of 20-carboxyleukotriene E4 [PMID 9784915]; D-glucopyranose 6-phosphate(2-) [PMID 7061426, 7150652, 8717435, 16906315]; IDP(3-) [PMID 7061426, 7150652, 8717435, 16906315]; adenosine 5'-monophosphate [PMID 1531127, 9784915, 10479480, 10675551, 11060359, 11356164 and 2 more]; alpha-linolenate [PMID 9784915, 10479480]; alpha-linolenoyl-CoA [PMID 9784915, 10479480]; coenzyme A(4-) [PMID 9784915, 10479480, 10675551, 11060359, 11356164, 11707336]; linoleate [PMID 9784915, 10479480, 10675551, 11707336]; palmitoleate [PMID 9784915, 10479480]; palmitoleoyl-CoA(4-) [PMID 9784915, 10479480]; palmitoyl-CoA(4-) [PMID 1531127, 10548543, 17379924, 17681178]; stearoyl-CoA(4-).